SynGO synapse annotation of Bcan
Organism: Rattus norvegicus
Type: Gene Ontology causal activity model
Rationale: The study detects Brevican immunoreactivity in close proximity of synapses in the rat gigantocellular reticular nucleus. 8/8/2017 Pim - Staining is extracellular - Brevican is a known component of ECM. Experimental description: "Observations reported in this paper were made in 3-month-old male Sprague-Dawley rats obtained from Simonsen Laboratory (Gilroy, CA)." p. 257
Gene products: Bcan

Annotated activities:
1. activity of Bcan [electron microscopy, immunodetection assay, microscopy: PMID 10414531]
   occurs in: perisynaptic extracellular matrix (part of brainstem) [PMID 10414531]